Target: GRIK2+GRIK5
Organism: Homo sapiens
Identifier: complex of Q13002_Q16478

Regulation collected from pathway and interaction resources:
- GLS2+SLC17A6 complex acts on GRIK2+GRIK5 [CellChatDB, CellPhoneDB; PMID 24155668, 31776169, 32594024]
- GLS2+SLC17A7 complex acts on GRIK2+GRIK5 [CellChatDB, CellPhoneDB; PMID 24155668, 31776169, 32594024]
- GLS2+SLC17A8 complex acts on GRIK2+GRIK5 [CellChatDB, CellPhoneDB; PMID 24155668, 31776169, 32594024]
- GLS2+SLC1A1 complex acts on GRIK2+GRIK5 [CellChatDB, CellPhoneDB; PMID 24155668, 31776169, 32594024]
- GLS2+SLC1A2 complex acts on GRIK2+GRIK5 [CellChatDB, CellPhoneDB; PMID 24155668, 31776169, 32594024]
- GLS2+SLC1A3 complex acts on GRIK2+GRIK5 [CellChatDB, CellPhoneDB; PMID 24155668, 31776169, 32594024]
- GLS2+SLC1A6 complex acts on GRIK2+GRIK5 [CellChatDB, CellPhoneDB; PMID 24155668, 31776169, 32594024]
- GLS2+SLC1A7 complex acts on GRIK2+GRIK5 [CellChatDB, CellPhoneDB; PMID 24155668, 31776169, 32594024]
- GLS+SLC17A6 complex acts on GRIK2+GRIK5 [CellChatDB, CellPhoneDB; PMID 24155668, 31776169, 32594024]
- GLS+SLC17A7 complex acts on GRIK2+GRIK5 [CellChatDB, CellPhoneDB; PMID 24155668, 31776169, 32594024]
- GLS+SLC17A8 complex acts on GRIK2+GRIK5 [CellChatDB, CellPhoneDB; PMID 24155668, 31776169, 32594024]
- GLS+SLC1A1 complex acts on GRIK2+GRIK5 [CellChatDB, CellPhoneDB; PMID 24155668, 31776169, 32594024]
- GLS+SLC1A2 complex acts on GRIK2+GRIK5 [CellChatDB, CellPhoneDB; PMID 24155668, 31776169, 32594024]
- GLS+SLC1A3 complex acts on GRIK2+GRIK5 [CellChatDB, CellPhoneDB; PMID 24155668, 31776169, 32594024]
- GLS+SLC1A6 complex acts on GRIK2+GRIK5 [CellChatDB, CellPhoneDB; PMID 24155668, 31776169, 32594024]
- GLS+SLC1A7 complex acts on GRIK2+GRIK5 [CellChatDB, CellPhoneDB; PMID 24155668, 31776169, 32594024]

Intercellular roles and location: cell surface, ion channel, plasma membrane, receptor, transmembrane, transporter